PCNPT3_10213 regulon
Psychromonas sp. CNPT3, RegPrecise 3

Biological process: Multidrug resistance; Multidrug efflux
Regulator family: GntR/Others
Regulator locus tag: PCNPT3_10213
Regulog: PCNPT3_10213 - Psychromonadaceae/Aeromonadales
Regulator type: Transcription factor
Size: 3 genes in 1 operons
Method: comparative genomics reconstruction; positions are relative to the first gene's start codon

Regulated operons:
Operon PCNPT3_10213-XAC1547-XAC1546
  Site: TAGTGTTATACATGAGTATAACACTA at -39 (score 6.5)
  PCNPT3_10213: Transcriptional regulator, GntR family
  XAC1547 (PCNPT3_10208): ABC transporter ATP-binding protein
  XAC1546 (PCNPT3_10203): ABC transporter, permease protein
